STAR
Organism: Homo sapiens
Identifier: P49675
Protein name: Steroidogenic acute regulatory protein, mitochondrial

Regulation collected from pathway and interaction resources:
PRKACA (cAMP-dependent protein kinase catalytic subunit alpha) acts on STAR [PhosphoSite; PMID 10548884, 22681886, 32633081]
CREBBP (Histone lysine acetyltransferase CREBBP) activates STAR [SPIKE; PMID 21826657]
CRTC2 (CREB-regulated transcription coactivator 2) activates STAR [SPIKE; PMID 21826657]
FOXL2 (Forkhead box protein L2) acts on STAR [SPIKE; PMID 15059956]
LONP1 (Lon protease homolog, mitochondrial) inhibits STAR [SIGNOR; PMID 17579211]
PRKCA (Protein kinase C alpha type) acts on STAR [Kinexus; PMID 8797807]
Signalling regulators without a cited paper, each activates STAR: AMH, CREM, LEP, NR5A1, NR5A2, POMC [Wang]; GUCA2A [KEGG]
Signalling regulators without a cited paper, each inhibits STAR: CYP2B6, IFNG, NR0B1 [Wang]
Signalling regulators without a cited paper, each acts on STAR: MAPK3, PRKG2 [iPTMnet]
NR5A1 (Steroidogenic factor 1) activates (majority of sources) or inhibits STAR [ARACNe-GTEx, ExTRI, IntAct, KEGG, Pavlidis2021, SIGNOR, TFactS, TRRUST, DoRothEA confidence A; PMID 10319323, 10403575, 10499490, 10852468, 10919277, 10960482, 11111087, 11250933, 11427738, 11459805, 15129808, 16439455, 17065415, 17082260, 18165439, 18596066, 18987158, 19022561, 19237537, 19455657, 20650879, 20924043, 21632081, 21913902, 22155568, 22427816, 23313103, 23530236, 9013761, 9029708, 9801462, 9832418]
NR0B1 (Nuclear receptor subfamily 0 group B member 1) represses transcription of STAR [ExTRI, TRRUST, DoRothEA confidence D; PMID 10403575, 11384875, 11427738, 11459805, 15181096, 16857744, 18787026, 19822634, 22427816, 9384387]
CREB1 (Cyclic AMP-responsive element-binding protein 1) induces transcription of STAR [DoRothEA-A, ExTRI, GEREDB, HTRI, HTRIdb, KEGG, NTNU.Curated, DoRothEA confidence A; PMID 12530631, 12790807, 12933667, 15550512, 17065415, 18583320, 19282384, 24708239]
JUN (Transcription factor Jun) induces transcription of STAR [ExTRI, NTNU.Curated, SIGNOR, TRRUST, DoRothEA confidence D; PMID 14673133, 18755854, 18974265, 18987158, 19022561, 19150388, 21047949, 25001622]
CEBPB (CCAAT/enhancer-binding protein beta) induces transcription of STAR [DoRothEA-A, ENCODE-distal, ExTRI, HTRI, HTRIdb, IntAct, NTNU.Curated, SIGNOR, TRRUST, DoRothEA confidence A; PMID 10319323, 10364248, 10473624, 11111087, 15059951, 18583320, 19150388]
FOXL2 (Forkhead box protein L2) represses transcription of STAR [ExTRI, GEREDB, SIGNOR, TRRUST, DoRothEA confidence D; PMID 15059956, 19744555, 20407010, 20650879, 21862621, 22847492]
FOS (Protein c-Fos) induces transcription of STAR [DoRothEA-A, ENCODE-distal, ExTRI, PAZAR, SIGNOR, TRRUST, DoRothEA confidence A; PMID 11911955, 14673133, 18974265, 19022561, 19150388]
NR4A1 (Nuclear receptor subfamily 4immunitygroup A member 1) induces transcription of STAR [ExTRI, KEGG, TRRUST, DoRothEA confidence A; PMID 18596066, 18599618, 19022561, 20083153, 23183170]
GATA4 (Transcription factor GATA-4) induces transcription of STAR [ExTRI, TFactS, TRRUST, DoRothEA confidence D; PMID 10364248, 11111087, 15059951, 18653717]
NR5A2 (Nuclear receptor subfamily 5 group A member 2) induces transcription of STAR [ExTRI, GEREDB, SIGNOR, TRRUST, DoRothEA confidence D; PMID 15181096, 18628394, 19022561, 19455657]
SP1 (Transcription factor Sp1) induces transcription of STAR [ENCODE-distal, ExTRI, KEGG, RegNetwork, TFactS, TRED, TRRUST, DoRothEA confidence A; PMID 10919277, 11111087, 11250933, 15129808]
CREM (cAMP-responsive element modulator) induces transcription of STAR [ExTRI, NTNU.Curated, TRRUST, DoRothEA confidence D; PMID 15550512, 19150388, 22253417]
SREBF1 (Sterol regulatory element-binding protein 1) induces transcription of STAR [ExTRI, NTNU.Curated, TFactS; PMID 11145563, 11250933, 11861536]
YY1 (Transcriptional repressor protein YY1) represses transcription of STAR [ExTRI, NTNU.Curated, TFactS, TRRUST, DoRothEA confidence D; PMID 11861536, 17702849, 22253417]
NFYA (Nuclear transcription factor Y subunit alpha) induces transcription of STAR [NTNU.Curated, TFactS; PMID 11250933, 11861536]
PPARG (Peroxisome proliferator-activated receptor gamma) induces transcription of STAR [ExTRI, GEREDB, NTNU.Curated; PMID 19272380, 19698295]
BMAL1+CLOCK complex induces transcription of STAR [SIGNOR; PMID 17431006]
CEBPA (CCAAT/enhancer-binding protein alpha) induces transcription of STAR [DoRothEA-A, HTRI, HTRIdb, PAZAR, RegNetwork, SIGNOR, TRED, TRRUST, DoRothEA confidence A; PMID 18583320]
CLOCK (Circadian locomoter output cycles protein kaput) induces transcription of STAR [TRRUST, DoRothEA confidence D; PMID 17431006]
HDAC1 (Histone deacetylase 1) represses transcription of STAR [NTNU.Curated; PMID 17702849]
KLF13 (Krueppel-like factor 13) induces transcription of STAR [ExTRI, GEREDB, NTNU.Curated; PMID 18056793]
KLF4 (Krueppel-like factor 4) represses transcription of STAR [NTNU.Curated; PMID 18056793]
KLF9 (Krueppel-like factor 9) represses transcription of STAR [ExTRI, NTNU.Curated; PMID 18056793]
SF1 (Splicing factor 1) induces transcription of STAR [KEGG, TRRUST; PMID 19001523]
SMAD3 (SMAD family member 3) represses transcription of STAR [ExTRI, NTNU.Curated; PMID 9918804]
SREBF2 (Sterol regulatory element-binding protein 2) induces transcription of STAR [NTNU.Curated, TFactS; PMID 11250933]
Transcription factors without a cited paper, each regulates transcription of STAR: CREB3L1 [JASPAR, KEGG, DoRothEA confidence C]
hsa-miR-1-3p targets the mRNA of STAR [miRTarBase; PMID 12344321]
Phosphorylation at Ser57 by PRKACA [PhosphoSite]
Phosphorylation at Ser195 by PRKACA [PhosphoSite]
Binding partners, no direction known: ALG3 [KEGG]; CCHCR1 [HPRD, Lit-BM-17, SPIKE; PMID 12909641, 16713569]; CREB3 [KEGG]; FEZ1 [HPRD, SPIKE; PMID 16169070]; MAGEA11 [HINT, IntAct; PMID 25910212, 26871637, 32296183]; NR4A2 [KEGG]; PBX1 [KEGG]; TAS1R3 [KEGG]

Intercellular roles and location: intracellular